Decreased, Apoptosis (Epithelial Cells) leads to Increased, Ductal Hyperplasia
Key event relationship 1248, AOP-Wiki
Upstream event: Decreased, Apoptosis (Epithelial Cells)
Downstream event: Increased, Ductal Hyperplasia

Part of:
- Estrogen receptor activation leading to breast cancer (AOP 200)